Pathway: coenzyme A biosynthesis
Organism: Escherichia coli (strain K12)

Class: Cofactor biosynthesis

Sub-pathway: CoA from (R)-pantothenate
Step 1 of 5: Pantothenate kinase, gene coaA (b3974), UniProt P0A6I3, EC 2.7.1.33
  (R)-pantothenate + ATP = (R)-4'-phosphopantothenate + ADP + H(+) [RHEA:16373]
  Regulation: Regulated by feedback inhibition by CoA and its thioesters.
  Location: Cytoplasm
Step 2 of 5: Coenzyme A biosynthesis bifunctional protein CoaBC, gene coaBC (b3639), UniProt P0ABQ0, EC 4.1.1.36, 6.3.2.5
  N-[(R)-4-phosphopantothenoyl]-L-cysteine + H(+) = (R)-4'-phosphopantetheine + CO2 [RHEA:16793] PMID:10922366, PMID:11358972
  (R)-4'-phosphopantothenate + L-cysteine + CTP = N-[(R)-4-phosphopantothenoyl]-L-cysteine + CMP + diphosphate + H(+) [RHEA:19397] PMID:11278255, PMID:12140293, PMID:14686929
  Cofactors: Mg(2+), FMN
  Function: Catalyzes two sequential steps in the biosynthesis of coenzyme A. In the first step cysteine is conjugated to 4'-phosphopantothenate to form 4-phosphopantothenoylcysteine (PubMed:11278255, PubMed:12140293, PubMed:14686929). In the second step the latter compound is decarboxylated to form 4'-phosphopantotheine (PubMed:10922366, PubMed:11358972).
  Evidence for the pathway: experimental (PMID:11278255)
Step 3 of 5: Coenzyme A biosynthesis bifunctional protein CoaBC, gene coaBC (b3639), UniProt P0ABQ0, EC 4.1.1.36, 6.3.2.5
  N-[(R)-4-phosphopantothenoyl]-L-cysteine + H(+) = (R)-4'-phosphopantetheine + CO2 [RHEA:16793] PMID:10922366, PMID:11358972
  (R)-4'-phosphopantothenate + L-cysteine + CTP = N-[(R)-4-phosphopantothenoyl]-L-cysteine + CMP + diphosphate + H(+) [RHEA:19397] PMID:11278255, PMID:12140293, PMID:14686929
  Cofactors: Mg(2+), FMN
  Evidence for the pathway: experimental (PMID:10922366)
Step 4 of 5: Phosphopantetheine adenylyltransferase, gene coaD (b3634), UniProt P0A6I6, EC 2.7.7.3
  (R)-4'-phosphopantetheine + ATP + H(+) = 3'-dephospho-CoA + diphosphate [RHEA:19801] PMID:10480925, PMID:17873050
  Cofactors: Mg(2+)
  Regulation: Feedback inhibited by CoA, which is competitive with ATP, 4'-phosphopantetheine and 3'-dephospho-CoA (PubMed:10480925, PubMed:17873050). Binds 0.5 CoA tightly per monomer in the same position as 3'-dephospho-CoA but in a different fashion (PubMed:12837781, PubMed:17873050). Is inhibited by the very potent and specific inhibitor PTX042695 dipeptide, with an IC(50) of 6 nM, a compound which has no activity against porcine PPAT (PubMed:12750020). A series of pyrazoloquinolones were also characterized as ATP-competitive inhibitors of PPAT (PubMed:20486930).
  Location: Cytoplasm
  Function: Reversibly transfers an adenylyl group from ATP to 4'-phosphopantetheine, yielding dephospho-CoA (dPCoA) and pyrophosphate (PubMed:10480925, PubMed:17873050). CoA is not a substrate for the enzyme (PubMed:10480925).
  Evidence for the pathway: by sequence model
Step 5 of 5: Dephospho-CoA kinase, gene coaE (b0103), UniProt P0A6I9, EC 2.7.1.24
  3'-dephospho-CoA + ATP = ADP + CoA + H(+) [RHEA:18245] PMID:11292795
  Location: Cytoplasm
  Function: Catalyzes the phosphorylation of the 3'-hydroxyl group of dephosphocoenzyme A to form coenzyme A.
  Evidence for the pathway: curator inference (PMID:11292795)
